MNXR109182: R04875

Reaction: H(+) (MNXM1) + N-carbamoyl-L-glutamate (MNXM5237) = hydantoin-5-propanoate (MNXM4617) + H2O (WATER)
Mass and charge balanced.

The same reaction in each source database:
- KEGG R04875: Hydantoin-5-propionate + H2O <=> N-Carbamyl-L-glutamate
- ModelSEED rxn03329 (R04875): H2O + Hydantoin-propionate = H+ + N-Carbamyl-L-glutamate
